Reaction: 9-riburonosyladenine (MNXM2096) + H2O2 (MNXM732620) = 5'-dehydroadenosine (MNXM2197) + O2 (MNXM735438)
Not balanced or not checked.
Compounds:
- 9-riburonosyladenine (MNXM2096; chebi:57605), C10H10N5O5, charge -1, SMILES NC1=NC=NC2=C1N=CN2[C@@H]1O[C@H](C(=O)[O-])[C@@H](O)[C@H]1O
- H2O2 (MNXM732620; chebi:16240), H2O2, charge 0, SMILES [H]OO[H]
- 5'-dehydroadenosine (MNXM2197; chebi:1958), C10H11N5O4, charge 0, SMILES NC1=NC=NC2=C1N=CN2[C@@H]1O[C@H](C=O)[C@@H](O)[C@H]1O
- O2 (MNXM735438; chebi:15379), O2, charge 0, SMILES O=O

The same reaction in each source database:
- ModelSEED: O2 + 4 H+ + 5'-Dehydroadenosine = H2O2 + 9-Riburonosyladenine

Names: nucleoside oxidase (H2O2-forming)
EC numbers: 1.1.3.39 (nucleoside oxidase (H2O2-forming))
Source identifiers: ModelSEED rxn03967
MetaNetX MNXR149280
